Reaction: D-glucopyranose 1-phosphate + Glyceric acid 1,3-biphosphate = glucose-1,6-bisphosphate + 5 H(+) + (2R)-3-phosphoglycerate
Mass and charge balanced.

The same reaction in each source database:
- SABIO-RK: Glycerate 1,3-bisphosphate + Glucose 1-phosphate = Glycerate 3-phosphate + Glucose 1,6-bisphosphate

Names: glucose-1,6-bisphosphate synthase
EC numbers: 2.7.1.106 (glucose-1,6-bisphosphate synthase)
Source identifiers: SABIO-RK 13456
MetaNetX MNXR144395
